Curated chemical-gene interactions, Comparative Toxicogenomics Database (part 10 of 28)
Organism: Homo sapiens

- [the compound Chloride results in increased abundance of the compound] which results in increased expression of H2AZ2 mRNA (PMID 35301059)
- [the compound Chloride results in increased abundance of the compound] which results in increased expression of H2BC9 mRNA (PMID 35301059)
- [the compound Chloride results in increased abundance of the compound] which results in increased expression of H3-3B mRNA (PMID 35301059)
- [the compound Chloride results in increased abundance of the compound] which results in increased expression of H3C1 mRNA (PMID 35301059)
- [the compound Chloride results in increased abundance of the compound] which results in increased expression of H3C10 mRNA (PMID 36671501)
- [the compound Chloride results in increased abundance of the compound] which results in increased expression of H3C11 mRNA (PMID 35301059)
- [the compound Chloride results in increased abundance of the compound] which results in increased expression of H3C2 mRNA (PMID 35301059)
- 2-bromopalmitate inhibits the reaction [[the compound Chloride results in increased abundance of the compound] which results in increased palmitoylation of H3C7 protein] (PMID 38195004)
- [the compound Chloride results in increased abundance of the compound] which results in increased palmitoylation of H3C7 protein (PMID 38195004)
- [the compound Chloride results in increased abundance of the compound] which results in increased expression of H4C13 mRNA (PMID 35301059)
- 2-bromopalmitate inhibits the reaction [[the compound Chloride results in increased abundance of the compound] which results in increased palmitoylation of H4C15 protein] (PMID 38195004)
- [the compound Chloride results in increased abundance of the compound] which results in increased palmitoylation of H4C15 protein (PMID 38195004)
- [the compound Chloride results in increased abundance of the compound] which results in increased expression of H4C16 mRNA (PMID 35301059)
- [the compound Chloride results in increased abundance of the compound] which results in increased expression of H4C2 mRNA (PMID 35301059)
- [the compound Chloride results in increased abundance of the compound] which results in increased expression of H4C5 mRNA (PMID 35301059)
- [the compound Chloride results in increased abundance of the compound] which results in increased expression of H4C8 mRNA (PMID 35301059)
- 2-bromopalmitate inhibits the reaction [[the compound Chloride results in increased abundance of the compound] which results in increased palmitoylation of HACD3 protein] (PMID 38195004)
- [the compound Chloride results in increased abundance of the compound] which results in decreased expression of HACD3 mRNA (PMID 35301059)
- [the compound Chloride results in increased abundance of the compound] which results in increased palmitoylation of HACD3 protein (PMID 38195004)
- [the compound Chloride results in increased abundance of the compound] which results in increased expression of HACL2 mRNA (PMID 35301059)
- [the compound Chloride results in increased abundance of the compound] which results in increased expression of HAPSTR1 mRNA (PMID 35301059)
- [the compound Chloride results in increased abundance of the compound] which results in increased expression of HARS1 mRNA (PMID 35301059)
- 2-bromopalmitate inhibits the reaction [[the compound Chloride results in increased abundance of the compound] which results in increased palmitoylation of HAS2 protein] (PMID 38195004)
- [the compound Chloride results in increased abundance of the compound] which results in increased expression of HAS2 mRNA (PMID 35301059)
- [the compound Chloride results in increased abundance of the compound] which results in increased palmitoylation of HAS2 protein (PMID 38195004)
- [the compound Chloride results in increased abundance of the compound] which results in decreased expression of HAUS6 mRNA (PMID 29741670)
- [the compound Chloride results in increased abundance of the compound] which results in decreased expression of HAUS7 mRNA (PMID 35301059)
- 2-bromopalmitate inhibits the reaction [[the compound Chloride results in increased abundance of the compound] which results in increased palmitoylation of HBA2 protein] (PMID 38195004)
- [the compound Chloride results in increased abundance of the compound] which results in increased palmitoylation of HBA2 protein (PMID 38195004)
- HBA2 protein binds to the compound (PMID 23896426)
- 2-bromopalmitate inhibits the reaction [[the compound Chloride results in increased abundance of the compound] which results in increased palmitoylation of HBB protein] (PMID 38195004)
- [the compound Chloride results in increased abundance of the compound] which results in increased palmitoylation of HBB protein (PMID 38195004)
- HBB protein binds to the compound (PMID 23896426)
- [1-(4-(6-bromobenzo(1,3)dioxol-5-yl)-3a,4,5,9b-tetrahydro-3H-cyclopenta(c)quinolin-8-yl)ethanone results in increased abundance of the compound] which results in increased expression of HBEGF protein (PMID 31468104)
- [the compound Chloride results in increased abundance of the compound] which results in increased expression of HBEGF protein (PMID 31468104)
- [Estradiol results in increased abundance of the compound] which results in increased expression of HBEGF protein (PMID 31468104)
- [the compound Chloride results in increased abundance of the compound] which results in decreased expression of HCAR2 mRNA (PMID 35301059)
- [the compound Chloride results in increased abundance of the compound] which results in decreased expression of HCFC1 mRNA (PMID 35301059)
- [the compound Chloride results in increased abundance of the compound] which results in increased expression of HCFC2 mRNA (PMID 35301059)
- [the compound Chloride results in increased abundance of the compound] which results in decreased expression of HCN1 mRNA (PMID 35301059)
- [the compound Chloride results in increased abundance of the compound] which results in decreased expression of HCRT mRNA (PMID 35301059)
- [the compound Chloride results in increased abundance of the compound] which results in decreased expression of HCRTR1 mRNA (PMID 35301059)
- [the compound Chloride results in increased abundance of the compound] which results in decreased expression of HDAC9 mRNA (PMID 35301059)
- [the compound Chloride results in increased abundance of the compound] which results in increased expression of HDGFL1 mRNA (PMID 35301059)
- [the compound Chloride results in increased abundance of the compound] which results in increased expression of HDHD2 mRNA (PMID 35301059)
- [the compound Chloride results in increased abundance of the compound] which results in increased expression of HDLBP mRNA (PMID 35301059)
- [the compound Chloride results in increased abundance of the compound] which results in decreased expression of HEATR9 mRNA (PMID 35301059)
- [the compound Chloride results in increased abundance of the compound] which results in increased expression of HECTD2 mRNA (PMID 35301059)
- [the compound Chloride results in increased abundance of the compound] which results in decreased expression of HECTD3 mRNA (PMID 35301059)
- [the compound Chloride results in increased abundance of the compound] which results in decreased expression of HECW2 mRNA (PMID 35301059)
- [the compound Chloride results in increased abundance of the compound] which results in decreased expression of HELT mRNA (PMID 35301059)
- [the compound Chloride results in increased abundance of the compound] which results in decreased expression of HEPH mRNA (PMID 32645461)
- [the compound Chloride results in increased abundance of the compound] which results in decreased expression of HERPUD2 mRNA (PMID 35301059)
- [the compound Chloride results in increased abundance of the compound] which results in increased expression of HES1 mRNA (PMID 36602393)
- [the compound Chloride results in increased abundance of the compound] which results in decreased expression of HEYL mRNA (PMID 35301059)
- [the compound Chloride results in increased abundance of the compound] which results in decreased expression of HFM1 mRNA (PMID 35301059)
- [the compound Chloride results in increased abundance of the compound] which results in increased expression of HGS mRNA (PMID 35301059)
- [the compound Chloride results in increased abundance of the compound] which results in decreased expression of HGSNAT mRNA (PMID 35301059)
- [the compound Chloride results in increased abundance of the compound] which results in increased expression of HIBCH mRNA (PMID 35301059)
- [the compound Chloride results in increased abundance of the compound] which results in increased expression of HIC2 mRNA (PMID 35301059)
- 6-hydroxy-2,5,7,8-tetramethylchroman-2-carboxylic acid inhibits the reaction [the compound inhibits the reaction [Oxygen deficiency results in increased expression of HIF1A protein]] (PMID 10866824)
- Acetylcysteine inhibits the reaction [the compound inhibits the reaction [Oxygen deficiency results in increased expression of HIF1A protein]] (PMID 10866824)
- Acetylcysteine inhibits the reaction [the compound results in increased expression of HIF1A mRNA] (PMID 29408318)
- [the compound Chloride results in increased abundance of the compound] inhibits the reaction [roxadustat results in increased activity of HIF1A protein] (PMID 29741670)
- [the compound Chloride results in increased abundance of the compound] which affects the folding of HIF1A protein (PMID 35504338)
- [the compound Chloride results in increased abundance of the compound] which results in decreased activity of HIF1A protein (PMID 29741670)
- [the compound Chloride results in increased abundance of the compound] which results in increased expression of HIF1A protein (PMID 32917723)
- the compound inhibits the reaction [Cobalt results in increased expression of HIF1A protein] (PMID 10866824)
- the compound inhibits the reaction [Deferoxamine results in increased expression of HIF1A protein] (PMID 10866824)
- the compound inhibits the reaction [Oxygen deficiency results in increased expression of HIF1A protein] (PMID 10866824)
- MitoTEMPO inhibits the reaction [[the compound Chloride results in increased abundance of the compound] which results in increased expression of HIF1A protein] (PMID 32917723)
- PPARG protein inhibits the reaction [[the compound Chloride results in increased abundance of the compound] which results in increased expression of HIF1A protein] (PMID 32917723)
- [the compound Chloride results in increased abundance of the compound] which results in increased expression of HINT1 protein (PMID 33040242)
- [the compound Chloride results in increased abundance of the compound] which results in decreased expression of HIPK2 mRNA (PMID 35301059)
- [the compound Chloride results in increased abundance of the compound] which results in decreased expression of HIPK4 mRNA (PMID 35301059)
- 3-methyladenine inhibits the reaction [[the compound Chloride results in increased abundance of the compound] which results in increased expression of HK2 protein] (PMID 34481905, 36336208)
- [[the compound Chloride results in increased abundance of the compound] which co-treated with Palmitic Acid] results in increased expression of HK2 protein (PMID 39296152)
- [the compound Chloride results in increased abundance of the compound] which results in increased expression of HK2 mRNA (PMID 35301059)
- [the compound Chloride results in increased abundance of the compound] which results in increased expression of HK2 protein (PMID 34481905, 36336208)
- Carbonyl Cyanide m-Chlorophenyl Hydrazone inhibits the reaction [[the compound Chloride results in increased abundance of the compound] which results in increased expression of HK2 protein] (PMID 34481905)
- Deoxyglucose inhibits the reaction [[the compound Chloride results in increased abundance of the compound] which results in increased expression of HK2 protein] (PMID 34481905)
- HMGA2 protein affects the reaction [[the compound Chloride results in increased abundance of the compound] which results in increased expression of HK2 protein] (PMID 34481905)
- [Lactic Acid co-treated with Deoxyglucose] inhibits the reaction [[the compound Chloride results in increased abundance of the compound] which results in increased expression of HK2 protein] (PMID 36336208)
- Sirolimus inhibits the reaction [[the compound Chloride results in increased abundance of the compound] which results in increased expression of HK2 protein] (PMID 36336208)
- [the compound Chloride results in increased abundance of the compound] which results in increased expression of HLA-DRA mRNA (PMID 36602393)
- [the compound Chloride results in increased abundance of the compound] which results in increased expression of HLA-E mRNA (PMID 35301059)
- [the compound Chloride results in increased abundance of the compound] which results in increased expression of HLA-V mRNA (PMID 35301059)
- [the compound Chloride results in increased abundance of the compound] which results in decreased expression of HMBOX1 mRNA (PMID 35301059)
- [the compound Chloride results in increased abundance of the compound] which results in increased expression of HMBS mRNA (PMID 35301059)
- [the compound Chloride results in increased abundance of the compound] which results in increased expression of HMG20B mRNA (PMID 35301059)
- [the compound Chloride results in increased abundance of the compound] which results in decreased expression of HMGA1 mRNA (PMID 35301059)
- Acetylcysteine inhibits the reaction [the compound results in increased expression of HMGA2 protein] (PMID 27071802)
- [the compound Chloride results in increased abundance of the compound] which results in increased expression of HMGA2 protein (PMID 34481905)
- HMGA2 protein affects the reaction [[the compound Chloride results in increased abundance of the compound] which results in decreased expression of ND1 protein] (PMID 34481905)
- HMGA2 protein affects the reaction [[the compound Chloride results in increased abundance of the compound] which results in increased expression of LDHA protein] (PMID 34481905)
- HMGA2 protein affects the reaction [[the compound Chloride results in increased abundance of the compound] which results in increased expression of PKM protein] (PMID 34481905)
- HMGA2 protein affects the reaction [[the compound Chloride results in increased abundance of the compound] which results in increased expression of SLC2A1 protein] (PMID 34481905)
- [the compound Chloride results in increased abundance of the compound] which results in increased expression of HMGCL mRNA (PMID 35301059)
- [the compound Chloride results in increased abundance of the compound] which results in increased expression of HMGN2 mRNA (PMID 35301059)
- [the compound Chloride results in increased abundance of the compound] which results in decreased expression of HMGN5 mRNA (PMID 35301059)
- 2-(2-amino-3-methoxyphenyl)-4H-1-benzopyran-4-one inhibits the reaction [the compound results in increased expression of HMOX1 protein] (PMID 14647439)
- Acetylcysteine inhibits the reaction [the compound results in increased expression of HMOX1 protein] (PMID 16959797)
- Ascorbic Acid inhibits the reaction [the compound results in increased expression of HMOX1 mRNA] (PMID 30884885)
- [the compound analog co-treated with Selenium analog co-treated with zinc sulfide analog] affects the expression of HMOX1 mRNA (PMID 21481475)
- [the compound analog co-treated with Selenium analog co-treated with zinc sulfide analog] results in increased expression of HMOX1 mRNA (PMID 21481475)
- [the compound Chloride results in increased abundance of the compound] which results in increased expression of HMOX1 mRNA (PMID 29741670, 31738976, 32645461)
- the compound promotes the reaction [HSF1 protein binds to HMOX1 promoter] (PMID 17244614)
- [cadmium sulfate results in increased abundance of the compound] which results in increased expression of HMOX1 protein (PMID 39725363)
- diacetyldichlorofluorescein inhibits the reaction [the compound results in increased expression of HMOX1 mRNA] (PMID 16959797)
- diacetyldichlorofluorescein inhibits the reaction [the compound results in increased expression of HMOX1 protein] (PMID 16959797)
- entacapone inhibits the reaction [[cadmium sulfate results in increased abundance of the compound] which results in increased expression of HMOX1 protein] (PMID 39725363)
- IFNG protein inhibits the reaction [the compound results in increased expression of HMOX1 mRNA] (PMID 10349844)
- SB 203580 inhibits the reaction [the compound results in increased expression of HMOX1 protein] (PMID 14647439)
- [sulforaphane co-treated with the compound] results in increased expression of HMOX1 mRNA (PMID 31035011)
- [Water Pollutants, Chemical co-treated with the compound] results in increased expression of HMOX1 mRNA (PMID 26472158)
- 2-bromopalmitate inhibits the reaction [[the compound Chloride results in increased abundance of the compound] which results in increased palmitoylation of HMOX2 protein] (PMID 38195004)
- [the compound Chloride results in increased abundance of the compound] which results in increased palmitoylation of HMOX2 protein (PMID 38195004)
- 2-bromopalmitate inhibits the reaction [[the compound Chloride results in increased abundance of the compound] which results in increased palmitoylation of HNRNPA2B1 protein] (PMID 38195004)
- [the compound Chloride results in increased abundance of the compound] which results in increased palmitoylation of HNRNPA2B1 protein (PMID 38195004)
- [the compound Chloride results in increased abundance of the compound] which results in increased expression of HNRNPAB mRNA (PMID 35301059)
- [the compound Chloride results in increased abundance of the compound] which results in increased expression of HNRNPCL1 mRNA (PMID 35301059)
- [the compound Chloride results in increased abundance of the compound] which results in increased expression of HNRNPCL2 mRNA (PMID 35301059)
- [the compound Chloride results in increased abundance of the compound] which results in increased expression of HNRNPCL4 mRNA (PMID 35301059)
- 2-bromopalmitate inhibits the reaction [[the compound Chloride results in increased abundance of the compound] which results in increased palmitoylation of HNRNPH1 protein] (PMID 38195004)
- [the compound Chloride results in increased abundance of the compound] which results in increased expression of HNRNPH1 mRNA (PMID 35301059)
- [the compound Chloride results in increased abundance of the compound] which results in increased palmitoylation of HNRNPH1 protein (PMID 38195004)
- [the compound Chloride results in increased abundance of the compound] which results in increased expression of HNRNPH2 mRNA (PMID 35301059)
- [the compound Chloride results in increased abundance of the compound] which results in increased expression of HNRNPLL mRNA (PMID 35301059)
- [the compound Chloride results in increased abundance of the compound] which results in increased expression of HNRNPM mRNA (PMID 35301059)
- [the compound Chloride results in increased abundance of the compound] which results in decreased expression of HOMEZ mRNA (PMID 35301059)
- UNC1999 inhibits the reaction [the compound results in decreased expression of HOPX mRNA] (PMID 36321828)
- [the compound Chloride results in increased abundance of the compound] which results in decreased expression of HOXA7 mRNA (PMID 35301059)
- [the compound Chloride results in increased abundance of the compound] which results in decreased expression of HOXC6 mRNA (PMID 35301059)
- [the compound Chloride results in increased abundance of the compound] which results in decreased expression of HOXC8 mRNA (PMID 35301059)
- [the compound Chloride results in increased abundance of the compound] which results in decreased expression of HOXC9 mRNA (PMID 35301059)
- [the compound Chloride results in increased abundance of the compound] which results in decreased expression of HOXD12 mRNA (PMID 35301059)
- HP protein binds to the compound (PMID 23896426)
- [the compound Chloride results in increased abundance of the compound] which results in decreased expression of HPCA mRNA (PMID 35301059)
- [the compound Chloride results in increased abundance of the compound] which results in increased expression of HPCAL1 mRNA (PMID 35301059)
- [the compound Chloride results in increased abundance of the compound] which results in increased expression of HPD mRNA (PMID 35301059)
- [the compound Chloride results in increased abundance of the compound] which results in decreased expression of HPGD mRNA (PMID 35301059)
- HPR protein binds to the compound (PMID 23896426)
- [the compound Chloride results in increased abundance of the compound] which results in decreased expression of HPS3 mRNA (PMID 35301059)
- HPX protein binds to the compound (PMID 23896426)
- [the compound Chloride results in increased abundance of the compound] which results in decreased expression of HRCT1 mRNA (PMID 35301059)
- 2-bromopalmitate inhibits the reaction [[the compound Chloride results in increased abundance of the compound] which results in increased palmitoylation of HRG protein] (PMID 38195004)
- [the compound Chloride results in increased abundance of the compound] which results in increased palmitoylation of HRG protein (PMID 38195004)
- HRG protein binds to the compound (PMID 23896426)
- HRNR protein binds to the compound (PMID 23896426)
- [the compound Chloride results in increased abundance of the compound] which results in decreased expression of HS1BP3 mRNA (PMID 35301059)
- [the compound Chloride results in increased abundance of the compound] which results in increased expression of HS3ST2 mRNA (PMID 29741670)
- [the compound Chloride results in increased abundance of the compound] which results in decreased expression of HSD11B2 mRNA (PMID 35384129)
- [the compound Chloride results in increased abundance of the compound] which results in decreased expression of HSD11B2 protein (PMID 35384129)
- the compound results in decreased expression of and results in decreased activity of HSD11B2 protein (PMID 16144812, 23966319)
- [Sodium Selenite results in increased abundance of Selenium] inhibits the reaction [[the compound Chloride results in increased abundance of the compound] which results in decreased expression of HSD11B2 mRNA] (PMID 35384129)
- [Sodium Selenite results in increased abundance of Selenium] inhibits the reaction [[the compound Chloride results in increased abundance of the compound] which results in decreased expression of HSD11B2 protein] (PMID 35384129)
- SP1 protein affects the reaction [[the compound Chloride results in increased abundance of the compound] which results in decreased expression of HSD11B2 protein] (PMID 35384129)
- U 0126 inhibits the reaction [the compound results in decreased expression of and results in decreased activity of HSD11B2 protein] (PMID 23966319)
- U 0126 inhibits the reaction [the compound results in decreased expression of HSD11B2 mRNA] (PMID 23966319)
- [the compound Chloride results in increased abundance of the compound] which results in increased expression of HSD17B10 mRNA (PMID 35301059)
- [the compound Chloride results in increased abundance of the compound] which results in decreased expression of HSD17B3 mRNA (PMID 35301059)
- [the compound Chloride results in increased abundance of the compound] which results in increased expression of HSD17B4 mRNA (PMID 35301059)
- the compound promotes the reaction [HSF1 protein binds to HSPA1A enhancer] (PMID 16460681)
- the compound promotes the reaction [HSF1 protein binds to HSPA1A promoter] (PMID 17244614)
- 2-bromopalmitate inhibits the reaction [[the compound Chloride results in increased abundance of the compound] which results in increased palmitoylation of HSF2 protein] (PMID 38195004)
- [the compound Chloride results in increased abundance of the compound] which results in increased palmitoylation of HSF2 protein (PMID 38195004)
- the compound inhibits the reaction [Fulvestrant results in increased expression of HSP90AA1 mRNA] (PMID 31646340)
- 2-bromopalmitate inhibits the reaction [[the compound Chloride results in increased abundance of the compound] which results in increased palmitoylation of HSP90AB2P protein] (PMID 38195004)
- [the compound Chloride results in increased abundance of the compound] which results in increased palmitoylation of HSP90AB2P protein (PMID 38195004)
- [the compound Chloride results in increased abundance of the compound] which results in decreased expression of HSP90B1 protein (PMID 33040242)
- [the compound Chloride results in increased abundance of the compound] which results in increased expression of HSPA12A mRNA (PMID 35301059)
- [the compound Chloride results in increased abundance of the compound] which results in increased expression of HSPA13 mRNA (PMID 35301059)
- [the compound Chloride results in increased abundance of the compound] which results in increased expression of HSPA1A mRNA (PMID 31738976)
- [the compound Chloride results in increased abundance of the compound] which results in increased expression of HSPA1B mRNA (PMID 31738976)
- [the compound Chloride results in increased abundance of the compound] which results in increased expression of HSPA1L mRNA (PMID 31738976)
- [the compound Chloride results in increased abundance of the compound] which results in increased expression of HSPA2 mRNA (PMID 35301059)
- Acetylcysteine inhibits the reaction [[the compound Chloride results in increased abundance of the compound] which results in decreased expression of HSPA5 protein] (PMID 34687772)
- [the compound Chloride co-treated with the compound] results in increased expression of HSPA5 protein (PMID 34516972)
- [the compound Chloride results in increased abundance of the compound] which results in decreased expression of HSPA5 protein (PMID 34687772)
- [the compound Chloride results in increased abundance of the compound] which results in increased expression of HSPA5 protein (PMID 33040242, 37300854)
- [the compound Chloride results in increased abundance of the compound] which results in increased expression of HSPA6 mRNA (PMID 31738976, 34352368)
- [the compound Chloride results in increased abundance of the compound] which results in increased expression of HSPA8 protein (PMID 33040242)
- the compound results in increased expression of and results in increased secretion of HSPA8 protein (PMID 26259607)
- [the compound Chloride results in increased abundance of the compound] which results in decreased expression of HSPA9 protein (PMID 33040242)
- 2-bromopalmitate inhibits the reaction [[the compound Chloride results in increased abundance of the compound] which results in increased palmitoylation of HSPB1 protein] (PMID 38195004)
- [the compound Chloride results in increased abundance of the compound] which results in increased palmitoylation of HSPB1 protein (PMID 38195004)
- [the compound Chloride results in increased abundance of the compound] which results in decreased expression of HSPB2 mRNA (PMID 35301059)
- [the compound Chloride results in increased abundance of the compound] which results in decreased expression of HSPB6 mRNA (PMID 35301059)
- [the compound Chloride results in increased abundance of the compound] which results in decreased expression of HSPD1 protein (PMID 32142837)
- [the compound Chloride results in increased abundance of the compound] which results in increased expression of HSPG2 mRNA (PMID 35301059)
- 2-bromopalmitate inhibits the reaction [[the compound Chloride results in increased abundance of the compound] which results in increased palmitoylation of HSPH1 protein] (PMID 38195004)
- [the compound Chloride results in increased abundance of the compound] which results in increased palmitoylation of HSPH1 protein (PMID 38195004)
- [the compound Chloride results in increased abundance of the compound] which results in decreased expression of HTR1F mRNA (PMID 35301059)
- 2-bromopalmitate inhibits the reaction [[the compound Chloride results in increased abundance of the compound] which results in increased palmitoylation of HUWE1 protein] (PMID 38195004)
- [the compound Chloride results in increased abundance of the compound] which results in increased palmitoylation of HUWE1 protein (PMID 38195004)
- [the compound Chloride results in increased abundance of the compound] which results in increased expression of HYCC1 mRNA (PMID 35301059)
- [the compound Chloride results in increased abundance of the compound] which results in decreased expression of HYOU1 protein (PMID 33040242)
- [the compound Chloride results in increased abundance of the compound] which results in increased expression of HYPK mRNA (PMID 35301059)
- [the compound Chloride results in increased abundance of the compound] which results in decreased expression of ICAM1 mRNA (PMID 30478740)
- [the compound Chloride results in increased abundance of the compound] which results in increased expression of ICE2 mRNA (PMID 35301059)
- [the compound Chloride results in increased abundance of the compound] which results in decreased expression of ID2 mRNA (PMID 35301059)
- [the compound Chloride results in increased abundance of the compound] which results in increased expression of IDE mRNA (PMID 35301059)
- IDH1 results in decreased susceptibility to the compound (PMID 19944673)
- 2-bromopalmitate inhibits the reaction [[the compound Chloride results in increased abundance of the compound] which results in increased palmitoylation of IDH2 protein] (PMID 38195004)
- [the compound Chloride results in increased abundance of the compound] which results in increased palmitoylation of IDH2 protein (PMID 38195004)
- [the compound Chloride results in increased abundance of the compound] which results in decreased expression of IDUA mRNA (PMID 35301059)

Compound: Cadmium (MeSH D002104)
